Interactions between macrophages and NETs in atherosclerotic plaque environment
Ensnarement of Stressed Macrophages by NETs in Atherosclerosis. Ilana Nazari, et al. Circ Res. 2025 Oct 24;137(10). PMC12614620, F1

Interactions between macrophages and NETs in atherosclerotic plaque environment. 1. ER stress (PERK-ATF4 activation) in foam cell macrophages decreases NET-induced DNase response leading to 2. accumulation of NETs in plaque environment. HMGB1 protein on NETs activates TLR4 signaling on macrophages, leading to ADAM17-mediated MERTK cleavage, 3. impairing macrophage efferocytosis of apoptotic cells and debris. 4. Impaired efferocytosis leads to higher percentage of plaque necrosis. ISRIB can inhibit the PERK-ATF4 pathway, restoring DNase response and improving NET clearance. Created in BioRender. Nazari, I. (2025) https://BioRender.com/fy3mpyy

Text mining of the figure suggests these Homo sapiens genes: DNASE1, DNASE1L3, MERTK
